Pathway figure: TLRs reside on the plasma membrane or intracellularly on endosomes and act via the MyD88 or the TRIF pathway leading to the activation of downstream signaling pathways
Paper: Impact of Exercise on Innate Immunity in Multiple Sclerosis Progression and Symptomatology. Alison Barry, et al. Front Physiol. 2016;7:194. PMC4889582, F2
Candidate Homo sapiens genes, from OCR of the figure and alias matching: TLR1, TLR2, TLR6, TLR5, TLR4, MYD88, IRF3, TLR9, TLR8, TLR7, TLR3

Caption: TLRs reside on the plasma membrane or intracellularly on endosomes and act via the MyD88 or the TRIF pathway leading to the activation of downstream signaling pathways. TLR activation results in the translocation and transcriptional activation of transcription factors NF-κB and IRF-3, and the production of pro-inflammatory genes and IFN inducible genes, respectively.
